Possible Homo sapiens genes, matched automatically to the figure's text: TTF2, TYMS, SMC2, MTOR, LMO1, RRAS2, AKT1, VLDLR, SMAD7, RBM20, LAMA2, MYH7, FBLN1

Caption: (A) A flowchart explaining the pipeline followed for prediction of novel deleterious variants from in-house data. (B) This diagram shows the classification of 114 novel deleterious variants into 11 Tumor suppressor genes, 35 oncogenes and 2 DNA damage and Repair genes. (C) This figure shows the distribution of the 114 novel deleterious variants into 3 significant pathway interaction networks, namely Collagen Biosynthesis and Degradation, mTOR signaling and ECM Signaling. (D) A bar graph showing all the significantly mutated pathways by the number of genes mutated with the most significant pathway being receptor tyrosine kinase signaling.
Paper: Multidimensional Mutational Profiling of the Indian HNSCC Sub-Population Provides IRAK1, a Novel Driver Gene and Potential Druggable Target. Sagar Sanjiv Desai, et al. Front Oncol. 2021;11:723162. PMC8593415, F8
Pathway figure: Multidimensional Mutational Profiling of the Indian HNSCC Sub-Population Provides IRAK1, a Novel Driver Gene and Potential Druggable Target
